BioModels MODEL1204280019: Sarma2012 - Interaction topologies of MAPK cascade (M3_K2_USEQ)

Publication: PMID 22748295

Sarma2012 - Interaction topologies of MAPK cascade (M3_K2_USEQ)
The paper presents the various interaction topologies between the kinases and phosphatases of MAPK cascade. They are represented as M1, M2, M3 and M4. The kinases of the cascades are MKKK, MKK and MK, and Phos1, Phos2 and Phos3 are phosphatases of the system. All three kinases in a M1 type network have specific phosphatases Phos1, Phos2 and Phos3 for the dephosphorylation process. In a M2 type system, kinases MKKK and MKK are dephosphorylated by Phos1 and MK is dephosphorylated by Phos2. The architecture of system like M3 is such that MKKK gets dephosphorylated by Phos1, whereas Phos2 dephosphorylates both MKK and MK. Finally, the MAPK cascade exhibiting more complex design of interaction such as M4 is such that MKKK and MKK are dephosphorylated by Phos1 whereas MKK and MK are dephosphorylated by Phos2. In addition, as it is plausible that the kinases can sequester their respective phosphatases by binding to them, this is considered in the design of the systems (PSEQ-sequestrated system; USEQ-Unsequestrated system). The robustness of different interaction designs of the systems is checked, considering both MichaelisMenten type kinetics (K1) and elementary mass action kinetics (K2). In the living systems, the MAPK cascade transmit both short and long duration signals where short duration signals trigger proliferation and long duration signals trigger cell differentiation. These signal variants are considered to interpret the systems behaviour. It is also tested how the robustness and signal response behaviour of K2 models are affected when K2 assumes quasi steady state (QSS). The combinations of the above variants resulted in 40 models (MODEL1204280001-40). All these 40 models are available from BioModels Database .
Models that correspond to type M4 with mass-action kinetics K2, in four condition 1) USEQ [ MODEL1204280020 - M4_K2_USEQ], 2) PSEQ [ MODEL1204280024 - M4_K2_PSEQ], 3) QSS_USEQ [ MODEL1204280036 - M4_K2_QSS_USEQ] and 4) QSS_PSEQ [ MODEL1204280040 - M4_K2_QSS_PSEQ] are available from the curated branch. The remaining 36 models can be accessed from the non-curated branch.
This model [ MODEL1204280019 - M3_K2_USEQ] correspond to type M3 with mass action kinetics K2, in USEQ (Unsequestrated ) condition. This model can accessed from the non-curated branch of BioModels Database .
This model is described in the article:
Different designs of kinase-phosphatase interactions and phosphatase sequestration shapes the robustness and signal flow in the MAPK cascade.
Sarma U, Ghosh I.
BMC Syst Biol. 2012 Jul 2;6(1):82.
Abstract:
ABSTRACT:
BACKGROUND: The three layer mitogen activated protein kinase (MAPK) signaling cascade exhibits different designs of interactions between its kinases and phosphatases. While the sequential interactions between the three kinases of the cascade are tightly preserved, the phosphatases of the cascade, such as MKP3 and PP2A, exhibit relatively diverse interactions with their substrate kinases. Additionally, the kinases of the MAPK cascade can also sequester their phosphatases. Thus, each topologically distinct interaction design of kinases and phosphatases could exhibit unique signal processing characteristics, and the presence of phosphatase sequestration may lead to further fine tuning of the propagated signal. RESULTS:
We have built four models of the MAPK cascade, each model with identical kinase-kinase interactions but unique kinases-phosphatases interactions. Our simulations unravelled that MAPK cascade's robustness to external perturbations is a function of nature of interaction between its kinases and phosphatases. The cascade's output robustness was enhanced when phosphatases were sequestrated by their target kinases. We uncovered a novel implicit/hidden negative feedback loop from the phosphatase MKP3 to its upstream kinase Raf-1, in a cascade resembling the B cell MAPK cascade. Notably, strength of the feedback loop was reciprocal to the strength of phosphatases' sequestration and stronger sequestration abolished the feedback loop completely. An experimental method to verify the presence of the feedback loop is also proposed. We further showed, when the models were activated by transient signal, memory (total time taken by the cascade output to reach its unstimulated level after removal of signal) of a cascade was determined by the specific designs of interaction among its kinases and phosphatases. CONCLUSIONS:
Differences in interaction designs among the kinases and phosphatases can differentially shape the robustness and signal response behaviour of the MAPK cascade and phosphatase sequestration dramatically enhances the robustness to perturbations in each of the cascade. An implicit negative feedback loop was uncovered from our analysis and we found that strength of the negative feedback loop is reciprocally related to the strength of phosphatase sequestration. Duration of output phosphorylation in response to a transient signal was also found to be determined by the individual cascade's kinase-phosphatase interaction design.

Compartments: compartment (size 1)

Species
- MK: symbol species_1; initial 1200
- MKK-PP: symbol species_2; initial 0
- MK_MKK-PP: symbol species_3; initial 0
- MK-P: symbol species_4; initial 0
- MK-P_MKK-PP: symbol species_5; initial 0
- MK-PP: symbol species_6; initial 0
- MKK: symbol species_7; initial 1200
- MKKK-P: symbol species_8; initial 0
- MKK_MKKK-P: symbol species_9; initial 0
- MKK-P: symbol species_10; initial 0
- MKK-P_MKKK-P: symbol species_11; initial 0
- MKK-PP_P2: symbol species_12; initial 0
- P2: symbol species_13; initial 200
- MKK-P_P2: symbol species_14; initial 0
- MKK_P2: symbol species_15; initial 0
- MKKK: symbol species_16; initial 300
- MKKK_Sig: symbol species_17; initial 0
- Sig: symbol species_18; initial 10
- MKKK-P_P1: symbol species_19; initial 0
- P1: symbol species_20; initial 100
- MK-PP_P2: symbol species_21; initial 0
- MK-P_P2: symbol species_22; initial 0
- MK_P2: symbol species_23; initial 0
- MKKK_P1: symbol species_24; initial 0

Reactions
1. 15: MK + MKK-PP <=> MK_MKK-PP
   modifiers: MK, MKK-PP, MK_MKK-PP
   rate = compartment_1 * (k1 * species_1 * species_2 - k2 * species_3)
   with k1 = 0.02, k2 = 1
2. 16: MK_MKK-PP => MK-P + MKK-PP
   modifier: MK_MKK-PP
   rate = compartment_1 * k1 * species_3
   with k1 = 0.01
3. 17: MK-P + MKK-PP <=> MK-P_MKK-PP
   modifiers: MK-P, MKK-PP, MK-P_MKK-PP
   rate = compartment_1 * (k1 * species_4 * species_2 - k2 * species_5)
   with k1 = 0.032, k2 = 1
4. 18: MK-P_MKK-PP => MK-PP + MKK-PP
   modifier: MK-P_MKK-PP
   rate = compartment_1 * k1 * species_5
   with k1 = 15
5. 19: MK-PP + P2 <=> MK-PP_P2
   modifiers: MK-PP, P2, MK-PP_P2
   rate = compartment_1 * (k1 * species_6 * species_13 - k2 * species_21)
   with k1 = 0.045, k2 = 1
6. 20: MK-PP_P2 => MK-P + P2
   modifier: MK-PP_P2
   rate = compartment_1 * k1 * species_21
   with k1 = 0.092
7. 21: MK-P + P2 <=> MK-P_P2
   modifiers: MK-P, P2, MK-P_P2
   rate = compartment_1 * (k1 * species_4 * species_13 - k2 * species_22)
   with k1 = 0.01, k2 = 1
8. 22: MK-P_P2 => MK + P2
   modifier: MK-P_P2
   rate = compartment_1 * k1 * species_22
   with k1 = 0.086
9. 23: MK_P2 <=> MK + P2
   modifiers: MK_P2, MK, P2
   rate = compartment_1 * (k1 * species_23 - k2 * species_1 * species_13)
   with k1 = 0, k2 = 0
10. 6: MKK + MKKK-P <=> MKK_MKKK-P
   modifiers: MKK, MKKK-P, MKK_MKKK-P
   rate = compartment_1 * (k1 * species_7 * species_8 - k2 * species_9)
   with k1 = 0.02, k2 = 1
11. 7: MKK_MKKK-P => MKK-P + MKKK-P
   modifier: MKK_MKKK-P
   rate = compartment_1 * k1 * species_9
   with k1 = 0.01
12. 8: MKK-P + MKKK-P <=> MKK-P_MKKK-P
   modifiers: MKK-P, MKKK-P, MKK-P_MKKK-P
   rate = compartment_1 * (k1 * species_10 * species_8 - k2 * species_11)
   with k1 = 0.032, k2 = 1
13. 9: MKK-P_MKKK-P => MKK-PP + MKKK-P
   modifier: MKK-P_MKKK-P
   rate = compartment_1 * k1 * species_11
   with k1 = 15
14. 10: MKK-PP + P2 <=> MKK-PP_P2
   modifiers: MKK-PP, P2, MKK-PP_P2
   rate = compartment_1 * (k1 * species_2 * species_13 - k2 * species_12)
   with k1 = 0.045, k2 = 1
15. 11: MKK-PP_P2 => MKK-P + P2
   modifier: MKK-PP_P2
   rate = compartment_1 * k1 * species_12
   with k1 = 0.092
16. 12: MKK-P + P2 <=> MKK-P_P2
   modifiers: MKK-P, P2, MKK-P_P2
   rate = compartment_1 * (k1 * species_10 * species_13 - k2 * species_14)
   with k1 = 0.01, k2 = 1
17. 13: MKK-P_P2 => MKK + P2
   modifier: MKK-P_P2
   rate = compartment_1 * k1 * species_14
   with k1 = 0.086
18. 14: MKK_P2 <=> MKK + P2
   modifiers: MKK_P2, MKK, P2
   rate = compartment_1 * (k1 * species_15 - k2 * species_7 * species_13)
   with k1 = 0, k2 = 0
19. 1: MKKK + Sig <=> MKKK_Sig
   modifiers: MKKK, Sig, MKKK_Sig
   rate = compartment_1 * (k1 * species_16 * species_18 - k2 * species_17)
   with k1 = 0.02, k2 = 1
20. 2: MKKK_Sig => MKKK-P + Sig
   modifier: MKKK_Sig
   rate = compartment_1 * k1 * species_17
   with k1 = 1
21. 3: MKKK-P + P1 <=> MKKK-P_P1
   modifiers: MKKK-P, P1, MKKK-P_P1
   rate = compartment_1 * (k1 * species_8 * species_20 - k2 * species_19)
   with k1 = 0.02, k2 = 1
22. 4: MKKK-P_P1 => MKKK + P1
   modifier: MKKK-P_P1
   rate = compartment_1 * k1 * species_19
   with k1 = 0.086
23. 5: MKKK_P1 <=> MKKK + P1
   modifiers: MKKK_P1, MKKK, P1
   rate = compartment_1 * (k1 * species_24 - k2 * species_16 * species_20)
   with k1 = 0, k2 = 0

Parameters
parameter_1 (quantity_1) = 0